MNXR145207: Histidine dipeptidase

Reaction: L-histidine + beta-alanine = carnosine + H2O
Mass and charge balanced.
Compounds:
- L-histidine (MNXM1107769; chebi:57595), C6H9N3O2, charge 0, SMILES [NH3+][C@@H](CC1=CNC=N1)C(=O)[O-]
- beta-alanine (MNXM144; chebi:57966), C3H7NO2, charge 0, SMILES [NH3+]CCC(=O)[O-]
- carnosine (MNXM726951; chebi:57485), C9H14N4O3, charge 0, SMILES [NH3+]CCC(=O)N[C@@H](CC1=CNC=N1)C(=O)[O-]
- H2O (WATER; mnx:WATER), H2O, charge 0, SMILES [H]O[H]
EC numbers: 3.4.13.18 (cytosol non-specific dipeptidase); 3.4.13.20 (beta-Ala-His dipeptidase); 3.4.13.5 (Xaa-methyl-His dipeptidase)

The same reaction in each source database:
- BiGG HIDP (Histidine dipeptidase): Beta-Alanine + L-Histidine = L-Carnosine + H2O H2O
- BiGG NBAHH_ir (Nalpha-(beta-alanyl)-L-histidine hydrolase IR): Beta-Alanine + L-Histidine = H2O H2O + L-Carnosine
- KEGG R01166 (Nalpha-(beta-alanyl)-L-histidine hydrolase): Carnosine + H2O <=> beta-Alanine + L-Histidine
- MetaCyc 3.4.13.20-RXN: carnosine + H2O => beta-alanine + L-histidine
- Rhea 59360: carnosine + H2O = beta-alanine + L-histidine
- SABIO-RK 1404: H2O + Carnosine = L-Histidine + beta-Alanine
- ModelSEED rxn00865 (Nalpha-(beta-alanyl)-L-histidine hydrolase; R01166): H2O + Carnosine = beta-Alanine + L-Histidine
- ModelSEED rxn10579 (Nalpha-(beta-alanyl)-L-histidine hydrolase; Histidine dipeptidase; NBAHH): H2O + L-Carnosine = beta-Alanine + L-Histidine
- ModelSEED rxn34578 (Histidine dipeptidase; Nalpha-(beta-alanyl)-L-histidine hydrolase; R_HIDP): H2O + L-Carnosine = beta-Alanine + L-Histidine
- VMH NBAHH_ir: Water + carnosine => beta-alanine + L-histidine
